Pathway figure: Coronin-1C-mediated Rac1 trafficking
Paper: Integration of the Rac1- and actin-binding properties of Coronin-1C. Frances C Tilley, et al. Small GTPases. 2015 Jan-Mar;6(1):36-42. PMC4601492, F5
Candidate Homo sapiens genes, from OCR of the figure and alias matching: RAC1, RCC2, CORO1C

Caption: Coronin-1C-mediated Rac1 trafficking. Schematic of the pathway by which actin-associated coronin-1C redistribute Rac1 from the sides of the cell to the leading edge so that Rac1 can be activated at dense signaling clusters.
